# LMA1 complex
Organism: Saccharomyces cerevisiae S288C
Source: CYC2008 curated catalogue

Subunits:
PBI2
TRX1

Method: Co-purification
References: PMID 9015301